MNXR158560: HMR 2673

Reaction: (R)-carnitine [side 1] + O-linoelaidylcarnitine [side 2] = (R)-carnitine [side 2] + O-linoelaidylcarnitine [side 1]
Mass and charge balanced. Transport between compartments.
Compounds:
- (R)-carnitine (MNXM1105737; chebi:16347), C7H15NO3, charge 0, SMILES C[N+](C)(C)C[C@H](O)CC(=O)[O-]
- O-linoelaidylcarnitine (MNXM1372513; chebi:72715), C25H45NO4, charge 0, SMILES CCCCC/C=C/C/C=C/CCCCCCCC(=O)OC(CC(=O)[O-])C[N+](C)(C)C

The same reaction in each source database:
- BiGG HMR_2673 (HMR 2673): L-Carnitine [cytosol] + Linoelaidyl carnitine [mitochondrion] = L-Carnitine [mitochondrion] + Linoelaidyl carnitine [cytosol]
